An enzyme class
Reactions measured:
- H2O + Chitobiose <-> 2 N-Acetyl-D-glucosamine
- H2O + GA2 <-> N-Acetylgalactosamine + beta-D-Galactosyl-1,4-beta-D-glucosylceramide
- N-Acetylgalactosamine + Trihexosylceramide <-> H2O + Globoside
- H2O + N-Acetyl-D-galactosaminyl-(N-acetylneuraminyl)-D-galactosyl-D- glucosylceramide <-> N-Acetylgalactosamine + GM3
- H2O + 4-Methylumbelliferyl-beta-N-acetylglucosaminide <-> 4-Methylumbelliferone + N-Acetyl-beta-D-glucosamine
- H2O + p-Nitrophenyl-N-acetyl-beta-D-galactosaminide <-> p-Nitrophenol + N-Acetyl-beta-D-galactosamine
- H2O + p-Nitrophenyl-N-acetyl-beta-D-glucosaminide <-> p-Nitrophenol + N-Acetyl-beta-D-glucosamine
- H2O + 4-Methylumbelliferyl-2-acetamido-2-deoxy-beta-D-glucopyranoside <-> 4-Methylumbelliferone + 2-Acetamido-2-deoxy-beta-D-glucopyranoside
- H2O + 4-Methylumbelliferyl-beta-N-acetylgalactosaminide <-> 4-Methylumbelliferone + N-Acetyl-beta-D-galactosamine
- H2O + Globoside <-> N-Acetylgalactosamine + N-Acetyl-D-glucosaminyl-1,3-beta-D-galactosyl-1,4-D- glucosylceramide

EC 3.2.1.52, beta-N-acetylhexosaminidase (SABIO-RK enzyme)
Other names: beta-N-acetyl-D-hexosaminide N-acetylhexosaminohydrolase; hexosaminidase; beta-acetylaminodeoxyhexosidase; N-acetyl-beta-D-hexosaminidase; N-acetyl-beta-hexosaminidase; beta-hexosaminidase; beta-acetylhexosaminidinase; beta-D-N-acetylhexosaminidase; beta-N-acetyl-D-hexosaminidase; beta-N-acetylglucosaminidase; hexosaminidase A; N-acetylhexosaminidase; beta-D-hexosaminidase
Class: Hydrolases > Glycosidases > Hydrolysing O-glycosyl compounds